2',3-dimethyl-4-aminobiphenyl
Mesocricetus auratus, Comparative Toxicogenomics Database, MeSH C001042

Interactions in context:
- NAT1 protein results in increased acetylation of 2',3-dimethyl-4-aminobiphenyl (PMID 12618593, 8425184)
- NAT2 gene affects the susceptibility to 2',3-dimethyl-4-aminobiphenyl (PMID 8564966, 8631131)
- NAT2 gene polymorphism affects the acetylation of 2',3-dimethyl-4-aminobiphenyl (PMID 12618593)
- NAT2 protein results in increased acetylation of 2',3-dimethyl-4-aminobiphenyl (PMID 12618593, 8425184)
